Pathway figure: Regulation of fatty acid synthase by O-GlcNAcylation, Terra incognita
Paper: O-GlcNAcylation and the Metabolic Shift in High-Proliferating Cells: All the Evidence Suggests that Sugars Dictate the Flux of Lipid Biogenesis in Tumor Processes. Steffi F. Baldini, et al. Front Oncol. 2016;6:6. PMC4722119, F1
Text mining of the figure suggests these Homo sapiens genes: TPR, OGT, FAS

Caption: Regulation of fatty acid synthase by O-GlcNAcylation, Terra incognita. FAS expression and O-GlcNAcylation levels are dependent on glucose concentrations. Following its entry into the cell, glucose can engage in different metabolic pathways depending on the cell type and the physiological context (glycolysis, glycogenogenesis, pentose phosphate pathway, etc.). HBP converts a fraction of glucose into UDP-GlcNAc, the donor for O-GlcNAcylation processes. Either for storing energy or for the biosynthesis of membranes of proliferating cells, a large pool of glucose can be used for making fatty acids of which FAS (fatty acid synthase) is a key enzyme. FAS forms a head-to-head X-shaped homodimer. Each 273 kDa-subunit of FAS is an assembly line of fatty acids endowed with seven different catalytic activities. First, the acetyl moiety provided by acetyl-CoA is transferred to the thiol group of the phosphopantetheine part of ACP (acyl carrier protein) that transports the growing fatty acid chain from one catalytic domain to another via the acetyltransferase (AT); it is presented to ketoacylsynthase (KS). Then, malonyl transferase (MT) transfers the malonyl moiety from malonyl-CoA to ACP, and KS condensates the malonyl and acetyl groups. The β-ketoacyl-ACP is modified by a succession of three reactions. Ketoreductase (KR) reduces β-ketoacyl to a β-hydroxyl intermediate; a dehydratase (DH) produces a β-enoyl-ACP, which is reduced by the enoyl reductase (ER) to supply a saturated acyl chain elongated by a two-carbon unit. This product is the substrate for the condensation with another malonyl-ACP in the next sequence of elongation. This cycle is repeated until a C16:0 is reached; the end product is finally released by the thioesterase activity (TE). Since there is a close Relationship between intracellular glucose, O-GlcNAcylation levels, and activation of glucido-lipidic metabolism, a link between OGT, O-GlcNAcylation level, expression, and activity of FAS should exist. In cancer cells, the increased expression of OGT might lead to an increase in FAS expression. FAS participates in the production of phosphoinositides found in lipid rafts; these lipid microdomains can recruit OGT in the close proximity of FAS increasing its activity and, thus, to an expansion of membrane surface necessary for cell proliferation.
